Reaction: hydrogencarbonate (MNXM1094693) [side 1] + glutathione (MNXM490899) [side 1] + histamine (MNXM635) [side 2] = hydrogencarbonate (MNXM1094693) [side 2] + glutathione (MNXM490899) [side 2] + histamine (MNXM635) [side 1]
Mass and charge balanced. Transport between compartments.

The same reaction in each source database:
- BiGG: Reduced glutathione [extracellular] + Bicarbonate [extracellular] + Histamine extracellular [cytosol] = Reduced glutathione [cytosol] + Bicarbonate [cytosol] + Histamine extracellular [extracellular]
- VMH: Bicarbonate [cytosol] + Reduced glutathione [cytosol] + Histamine [extracellular] => Bicarbonate [extracellular] + Reduced glutathione [extracellular] + Histamine [cytosol]

Names: Resistance-Nodulation-Cell Division (RND)
EC numbers: 2.A.60.1.14
Source identifiers: BiGG r2308, VMH r2308
MetaNetX MNXR106205
